Nod1 (MGI:MGI:1341839)
GO-CAM causal activity model. Organism: Mus musculus.

Annotated activities:
- Nod1 has CARD domain binding [sequence orthology: GO_REF:0000008]
- Nod1 has identical protein binding [sequence orthology: GO_REF:0000008]
- Nod1 acts causally upstream of or within positive regulation of ERK1 and ERK2 cascade [direct assay: PMID 18261938]
- Nod1 acts causally upstream of or within obsolete positive regulation of cysteine-type endopeptidase activity [sequence orthology: GO_REF:0000008]
- Nod1 acts causally upstream of or within positive regulation of stress-activated MAPK cascade [direct assay: PMID 18261938]
- Nod1 acts causally upstream of or within defense response [automatically integrated combinatorial: PMID 12819136]
- Nod1 acts causally upstream of or within positive regulation of canonical NF-kappaB signal transduction [sequence orthology: GO_REF:0000008]
- Nod1 acts causally upstream of or within defense response to Gram-positive bacterium [genetic interaction: PMID 18261938]
- Nod1 acts causally upstream of or within positive regulation of tumor necrosis factor production [genetic interaction: PMID 18261938]
- Nod1 acts causally upstream of or within positive regulation of JNK cascade [direct assay: PMID 18261938]
- Nod1 acts causally upstream of or within positive regulation of interleukin-6 production [mutant phenotype: PMID 18261938]
- Nod1 acts causally upstream of or within positive regulation of xenophagy (occurs in macrophage) [mutant phenotype: PMID 22033934]
- Nod1 has pattern recognition receptor activity; part of positive regulation of canonical NF-kappaB signal transduction [direct assay: PMID 18261938]
- Nod1 has protein binding; input Olfm4 [physical interaction: PMID 20534456]
Other statements:
- Nod1 (located in cytoplasm) [sequence orthology: GO_REF:0000008]